RHEA:47328: 1,2-di-(9Z)-octadecenoyl-sn-glycero-3-phospho-L-serine + H2O = 1-(9Z-octadecenoyl)-sn-glycero-3-phospho-L-serine + (9Z)-octadecenoate + H(+)

Participants:
- 1,2-di-(9Z)-octadecenoyl-sn-glycero-3-phospho-L-serine [1,2-dioleoyl-sn-glycero-3-phospho-L-serine(1−)]: CHEBI:74905; formula C42H77NO10P, charge -1; SMILES CCCCCCCC/C=C\CCCCCCCC(=O)OC[C@H](COP(=O)([O-])OC[C@H]([NH3+])C(=O)[O-])OC(=O)CCCCCCC/C=C\CCCCCCCC
- H2O [water]: CHEBI:15377; formula H2O, charge 0; SMILES O
- 1-(9Z-octadecenoyl)-sn-glycero-3-phospho-L-serine [1-oleoyl-sn-glycero-3-phosphoserine(1−)]: CHEBI:74617; formula C24H45NO9P, charge -1; SMILES CCCCCCCC/C=C\CCCCCCCC(=O)OC[C@@H](O)COP(=O)([O-])OC[C@H]([NH3+])C(=O)[O-]
- (9Z)-octadecenoate [oleate]: CHEBI:30823; formula C18H33O2, charge -1; SMILES CCCCCCCC/C=C\CCCCCCCC(=O)[O-]
- H(+) [hydron]: CHEBI:15378; formula H, charge 1; SMILES [H+]
Reaction SMILES (left to right): CCCCCCCC/C=C\CCCCCCCC(=O)OC[C@H](COP(=O)([O-])OC[C@H]([NH3+])C(=O)[O-])OC(=O)CCCCCCC/C=C\CCCCCCCC.[H]O[H]>>CCCCCCCC/C=C\CCCCCCCC(=O)OC[C@@H](O)COP(=O)([O-])OC[C@H]([NH3+])C(=O)[O-].CCCCCCCC/C=C\CCCCCCCC(=O)[O-].[H+]
Status: approved, chemically balanced.

Enzymes curated in Swiss-Prot (1 proteins, 1 organisms):
- Mycobacterium tuberculosis (strain ATCC 25618 / H37Rv): cut6, Carboxylesterase/lipase Culp6 (O53581; physiological direction left-to-right; experimental; PMID:19169353)

Literature: PMID:19169353
